Reaction: UMP [side 1] + UDP-alpha-D-glucose [side 1] = UMP [side 2] + UDP-alpha-D-glucose [side 2]
Mass and charge balanced. Transport between compartments.
Compounds:
- UMP (MNXM1104823; chebi:57865), C9H11N2O9P, charge -2, SMILES O=C1C=CN([C@@H]2O[C@H](COP(=O)([O-])[O-])[C@@H](O)[C@H]2O)C(=O)N1
- UDP-alpha-D-glucose (MNXM1364019; chebi:58885), C15H22N2O17P2, charge -2, SMILES O=C1C=CN([C@@H]2O[C@H](COP(=O)([O-])OP(=O)([O-])O[C@H]3O[C@H](CO)[C@@H](O)[C@H](O)[C@H]3O)[C@@H](O)[C@H]2O)C(=O)N1

The same reaction in each source database:
- SABIO-RK: UMP [inside] + UDPglucose [inside] <=> UMP [outside] + UDPglucose [outside]

Names: 14712

Source identifiers: SABIO-RK 14712#1
MetaNetX MNXR172545
